Curated chemical-gene interactions, Comparative Toxicogenomics Database
Organism: Oryzias latipes

The compound results in increased expression of mRNA:
- AR (PMID 34725835)

Compound: 1-naphthol (MeSH C029350)
